EC 1.14.99.39: ammonia monooxygenase

Other names: AMO
Class: Oxidoreductases (EC 1.-.-.-) > Acting on paired donors, with incorporation or reduction of molecular oxygen. The oxygen incorporated need not be derived from O2 (EC 1.14.-.-) > Miscellaneous (EC 1.14.99.-)
Reaction catalysed:
- AH2 + NH4(+) + O2 = hydroxylamine + A + H2O + H(+)
Rhea reactions: AH2 + NH4(+) + O2 = hydroxylamine + A + H2O + H(+) (RHEA:27341)
Comments:
- The donor is membrane-bound.
- Electrons are derived indirectly from ubiquinol.
Cofactors recorded on its proteins: Cu(+) (1), Cu(2+) (1)

Swiss-Prot proteins (2 in 1 organisms):
- Nitrosomonas europaea (strain ATCC 19718 / CIP 103999 / KCTC 2705 / NBRC 14298): amoA1 (Q04507), amoB1 (Q04508)
